YER053C-A (SGD:S000007523)
Organism: Saccharomyces cerevisiae S288C
Type: Gene Ontology causal activity model

Annotated activities:
- YER053C-A has no recorded molecular function [no data found: GO_REF:0000015]
- YER053C-A has no recorded biological process [no data found: GO_REF:0000015]
Other statements:
- YER053C-A (located in endoplasmic reticulum) [high throughput direct assay: PMID 14562095]